4-hydroxymandelate degradation

Organisms with evidence: Pseudomonas putida, Pseudomonas fluorescens, Saccharomyces cerevisiae, Pseudomonas sp. CBS3, Marinomonas mediterranea MMB-1, Hormoscilla spongeliae SP12
Source: MetaCyc
The source copy stores no step order; order and directions below are inferred from shared metabolites.

Identifier: 4-HYDROXYMANDELATE-DEGRADATION-PWY
Pathway class: Aromatic Compound Degradation
Part of: superpathway of aromatic compound degradation via 3-oxoadipate; superpathway of aromatic compound degradation via 2-hydroxypentadienoate
Expected taxonomic range: Fungi; Bacteria
Key reactions: (S)-mandelate dehydrogenase

Reactions in order:
1. (R)-4-hydroxymandelate => (S)-4-hydroxymandelate (EC 5.1.2.2; HYDROXY-MANDELATE-RACEMASE-RXN)
   enzyme: (S)-4-hydroxymandelate racemase [Pseudomonas putida], encoded by mdlA (P11444)
   enzyme: mandelate racemase, gene not recorded; activated by Ni2+, Mn2+, Co2+, Mg2+; inhibited by diphosphate, EDTA, fluoride, phosphate
   enzyme: hydroxymandelate racemase [Pseudomonas fluorescens], encoded by mdlA
2. (S)-4-hydroxymandelate + an electron-transfer quinone => 2-(4-hydroxyphenyl)-2-oxoacetate + an electron-transfer quinol (EC 1.1.5.-; 4-HYDROXYMANDELATE-OXY-RXN)
   enzyme: (S)-2-hydroxy-2-(4-hydroxyphenyl)acetate:acceptor 2-oxidoreductase [Pseudomonas putida], encoded by mdlB (P20932); cofactors: FMN; located in membrane
   enzyme: (S)-mandelate dehydrogenase, gene not recorded
   enzyme: (S)-mandelate dehydrogenase [Pseudomonas fluorescens], encoded by mdlB
3. H+ + 2-(4-hydroxyphenyl)-2-oxoacetate => 4-hydroxybenzaldehyde + CO2 (EC 4.1.1.7; HYDROXYBENZOYLFORMATE-DECARBOXYLASE-RXN)
   enzyme: p-hydroxybenzoylformate carboxy-lyase [Pseudomonas putida], encoded by mdlC (P20906)
   enzyme: benzoylformate decarboxylase, gene not recorded
4. 4-hydroxybenzaldehyde + NAD+ + H2O => 4-hydroxybenzoate + NADH + 2 H+ (EC 1.2.1.64; HYDROXYBENZALDEHYDE-OXIDATION-NAD-RXN)
   enzyme: 4-hydroxybenzoate dehydrogenase, gene not recorded
   enzyme: 4-hydroxybenzaldehyde dehydrogenase [Saccharomyces cerevisiae], encoded by HFD1 (YMR110C); located in mitochondrial outer membrane, endosome membrane, endosome, mitochondrion
   enzyme: NAD+-4-hydroxybenzaldehyde dehydrogenase, gene not recorded
   enzyme: 4-hydroxybenzaldehyde dehydrogenase, gene not recorded
5. 4-hydroxybenzaldehyde + NADP+ + H2O => 4-hydroxybenzoate + NADPH + 2 H+ (EC 1.2.1.96; HYDROXYBENZALDEHYDE-OXIDATION-NADP-RXN)
   enzyme: NADP+-4-hydroxybenzaldehyde dehydrogenase [Pseudomonas putida], encoded by mdlD (Q84DC3)
   enzyme: 4-hydroxybenzaldehyde dehydrogenase [Pseudomonas putida], encoded by pchA (Q59702)
   follows step 3
6. 4-hydroxybenzoate + oxygen + NADPH + H+ => protocatechuate + H2O + NADP+ (EC 1.14.13.2; 4-HYDROXYBENZOATE-3-MONOOXYGENASE-RXN)
   enzyme: 4-hydroxybenzoate hydroxylase [Pseudomonas sp. CBS3], encoded by pobA (A5JTM8)
   enzyme: p-hydroxybenzoate hydroxylase [Pseudomonas putida], encoded by pobA (Q9R9T1); cofactors: FAD; inhibited by 4-fluorobenzoate (noncompetitive), 4-aminobenzoate (noncompetitive), protocatechuate (noncompetitive), salicylate (noncompetitive), iodoacetate, p-hydroxymercuribenzoate, 3-hydroxybenzoate (noncompetitive), benzoate (noncompetitive)
   enzyme: 4-hydroxybenzoate 3-monooxygenase [Marinomonas mediterranea MMB-1], encoded by pobA (F2JUE7)
   enzyme: 4-hydroxybenzoate 3-monooxygenase [Hormoscilla spongeliae SP12], encoded by bmp12 (A0A1S6M1N0)
   enzyme: p-hydroxybenzoate hydroxylase [Pseudomonas fluorescens], encoded by pobA (P00438); cofactors: FAD; inhibited by 4-hydroxybenzaldehyde (competitive), 4-coumarate (competitive), chloride, iodide, 4-aminobenzoate (competitive)
   follows step 4

Genes (8): mdlA, mdlB, mdlC, HFD1, mdlD, pchA, pobA, bmp12
